Nucleoplasm;Primary cilium
Organism: Homo sapiens
Source: HPA subcellular, main location

Members (6):
- CLUAP1, PDZD7, SGTB, STK11, TULP3, VHL